KCNAB2 (potassium voltage-gated channel, shaker-related subfamily, beta member 2)
Signalling relations curated in SPIKE. Organism: Homo sapiens.

- Interacts with: ATXN1 (IP) [PMID 16713569]; ISCU (IP) [PMID 16713569]; KPNA5 (IP) [PMID 16713569]; KPNA6 (IP) [PMID 16713569]